TRANK1 (Homo sapiens): relations recorded in Comparative Toxicogenomics Database
This database curates links between chemicals and genes. Its gene-to-gene pairs are inferred by rule, often only because both genes are linked to the same chemical, so the cited papers may not show a direct effect.

TRANK1 has its expression controlled by FGF2 [PMID 37664457]; TGFB1 [PMID 30165855].
TRANK1 has its state changed by AQP7 [PMID 11972053, 32406909]; AQP9 [PMID 11972053, 19341753, 32406909]; AS3MT [PMID 28537708, 32406909]; CTSL [PMID 23968587, 32406909]; GSTO1 [PMID 16930657, 32406909]; PNP [PMID 12928150, 19248796, 32406909]; SLCO1B1 [PMID 16479312, 32406909].
TRANK1 is affected by (-)-epigallocatechin 3-gallate [PMID 22079256, 31195006]; 17beta-estradiol [PMID 30165855]; Aflatoxin B2 alpha [PMID 30157460]; Arsenic [PMID 25304211]; BKM120 [PMID 36139627]; N(alpha)-methyl-L-tryptophan [PMID 31054353]; acrolein [PMID 32699268]; aflatoxin B1 [PMID 30157460]; all-trans-retinoic acid [PMID 23830798, 33167477]; alpha-pinene [PMID 32699268]; arsenite(3-) [PMID 32406909]; benzo[a]pyrene [PMID 27901495]; benzo[e]pyrene [PMID 30157460]; bisphenol A [PMID 29275510, 30816183, 32528016, 34947998]; cadmium atom [PMID 35301059]; calcitriol [PMID 21592394]; cisplatin [PMID 27392435]; doxorubicin [PMID 29803840]; methapyrilene [PMID 30157460]; nickel atom [PMID 23195993, 24768652]; ozone [PMID 32699268]; potassium chromate [PMID 22079256]; silicon dioxide [PMID 25895662]; sotorasib [PMID 36139627]; temozolomide [PMID 31758290].
TRANK1 is affected by testosterone [PMID 21592394]; trametinib [PMID 36139627]; trichostatin A [PMID 28542535]; valproic acid [PMID 23179753, 25979313, 29154799, 29427782]; volatile organic compound [PMID 32699268].
TRANK1 is in a complex with G3BP1.